Pathway: S-adenosylmethioninamine biosynthesis
Organism: Thermotoga petrophila (strain ATCC BAA-488 / DSM 13995 / JCM 10881 / RKU-1)

Class: Amine and polyamine biosynthesis

Sub-pathway: S-adenosylmethioninamine from S-adenosyl-L-methionine
Step 1 of 1: S-adenosylmethionine decarboxylase proenzyme, gene speH (Tpet_0276), UniProt A5IJD2, EC 4.1.1.50
  S-adenosyl-L-methionine + H(+) = S-adenosyl 3-(methylsulfanyl)propylamine + CO2 [RHEA:15981]
  Cofactors: pyruvate
  Evidence for the pathway: by sequence model
